IRBPs (cpd27296) in ModelSEED biochemistry

Synonyms: an interphotoreceptor retinoid-binding protein

MetaCyc IRBPs

Formed in:
- Aporhodopsins + Retinal-IRBPs <=> H2O + IRBPs + Rhodopsins (rxn22989)
Consumed in:
- 11-cis-Retinal + IRBPs <=> Retinal-IRBPs (rxn23015)
- 11-cis-Retinal + IRBPs <=> (nothing) (rxn46142)